A biochemical reaction

[Equation]
Pimeloyl-CoA + L-Alanine <=> 8-Amino-7-oxononanoate + CoA + CO2

[Compounds]
  CoA (C00010, C21H36N7O16P3S)
  CO2 (C00011, CO2)
  L-Alanine (C00041, C3H7NO2)
  Pimeloyl-CoA (C01063, C28H46N7O19P3S)
  8-Amino-7-oxononanoate (C01092, C9H17NO3)

[Substrate-product pairs]
  CoA / Pimeloyl-CoA (RC00004)
  Pimeloyl-CoA / 8-Amino-7-oxononanoate (RC02725)

[Pathways]
  Biotin metabolism (map00780)
  Metabolic pathways (map01100)
  Biosynthesis of cofactors (map01240)

[Modules]
  Biotin biosynthesis, pimeloyl-ACP/CoA => biotin (M00123)
  Biotin biosynthesis, BioW pathway, pimelate => pimeloyl-CoA => biotin (M00577)
  Biotin biosynthesis, BioU pathway, pimeloyl-ACP/CoA => biotin (M00950)

This reaction is pimeloyl-CoA:L-alanine C-carboxyhexanoyltransferase (decarboxylating).
KEGG reaction R03210

[Enzymes]
  8-amino-7-oxononanoate synthase (EC 2.3.1.47)

[Orthologs]
  8-amino-7-oxononanoate synthase (bioF, K00652): Arabidopsis BIOF; E. coli bioF

[Cross-references]
  RHEA: 42291
